Lck
Organism: Mus musculus
Protein name: Proto-oncogene tyrosine-protein kinase LCK

Receptors in cell-cell communication lists:
Cd8a+Cd8b1: listed by CellChatDB v2, LIANA mouse consensus; LCK signalling; cell-cell contact; PMID 25427562